TCE epoxide (cpd08026) in ModelSEED biochemistry

formula C2HCl3O, charge 0, mass 146.0; SMILES ClC1OC1(Cl)Cl; InChIKey CMMXCVYESRODNH-UHFFFAOYSA-N

Synonyms: Trichloroepoxyethane; Trichloroethylene epoxide; trichloroepoxyethane; trichloroethylene epoxide; trichlorooxirane

KEGG C11148; MetaCyc CPD-22742

Formed in:
- NADPH + O2 + H+ + TCE => H2O + NADP + TCE epoxide (rxn04901, EC 1.14.14.1)
- NADH + O2 + H+ + TCE => H2O + NAD + TCE epoxide (rxn16003, EC 1.14.13.-)
- TCE => TCE epoxide (rxn16009, EC 1.14.-.-)
Consumed in:
- TCE epoxide => Dichloroacetyl chloride (rxn04905)
- TCE epoxide => CO (rxn16004)
- TCE epoxide => Dichloroacetate (rxn16005)
- TCE epoxide => Glyoxalate (rxn16006)
- TCE epoxide => Formate (rxn16007)